benzyloxycarbonylleucyl-leucyl-leucine aldehyde
organism not stated, Comparative Toxicogenomics Database, MeSH C072553

Benzyloxycarbonylleucyl-leucyl-leucine aldehyde results in increased expression of protein:
- CAPN1 (PMID 40041754)

Benzyloxycarbonylleucyl-leucyl-leucine aldehyde results in decreased degradation of protein:
- HIF1A (PMID 20335389)

Benzyloxycarbonylleucyl-leucyl-leucine aldehyde results in decreased susceptibility to protein:
- TNF (PMID 23423712)

Interactions in context:
- benzyloxycarbonylleucyl-leucyl-leucine aldehyde results in decreased degradation of and results in increased expression of ABCC1 protein mutant form (PMID 22232552)
- [benzyloxycarbonylleucyl-leucyl-leucine aldehyde inhibits the reaction [Cisplatin results in increased phosphorylation of and results in increased degradation of BCL2L11 protein]] which results in increased susceptibility to Cisplatin (PMID 21561860)
- benzyloxycarbonylleucyl-leucyl-leucine aldehyde affects the reaction [5-butyl-7-chloro-6-hydroxybenzo(c)quinolizinium results in increased activity of CFTR protein mutant form] (PMID 18230692)
- [benzyloxycarbonylleucyl-leucyl-leucine aldehyde co-treated with SIRT1 protein] results in increased ubiquitination of and results in decreased acetylation of EP300 protein (PMID 23297412)
- benzyloxycarbonylleucyl-leucyl-leucine aldehyde inhibits the reaction [Resveratrol results in decreased expression of EP300 protein] (PMID 23297412)
- benzyloxycarbonylleucyl-leucyl-leucine aldehyde inhibits the reaction [SIRT1 protein results in decreased expression of EP300 protein] (PMID 23297412)
- benzyloxycarbonylleucyl-leucyl-leucine aldehyde inhibits the reaction [Cycloheximide results in decreased expression of ESR1 protein] (PMID 22399296)
- benzyloxycarbonylleucyl-leucyl-leucine aldehyde inhibits the reaction [MAPK12 protein results in decreased expression of ESR1 protein] (PMID 22399296)
- benzyloxycarbonylleucyl-leucyl-leucine aldehyde inhibits the reaction [Troglitazone promotes the reaction [IL1B protein results in increased expression of NOS2 mRNA]] (PMID 18827362)
- benzyloxycarbonylleucyl-leucyl-leucine aldehyde inhibits the reaction [Troglitazone promotes the reaction [IL1B protein results in increased expression of NOS2 protein]] (PMID 18827362)
- benzyloxycarbonylleucyl-leucyl-leucine aldehyde inhibits the reaction [Troglitazone promotes the reaction [IL1B protein results in increased expression of PTGS2 protein]] (PMID 18827362)
- benzyloxycarbonylleucyl-leucyl-leucine aldehyde results in decreased activity of [RELA protein binds to NFKB1 protein] (PMID 14581482)
- benzyloxycarbonylleucyl-leucyl-leucine aldehyde inhibits the reaction [TNF protein results in increased degradation of NFKBIA protein] (PMID 23423712)
- benzyloxycarbonylleucyl-leucyl-leucine aldehyde inhibits the reaction [TNF protein results in increased activity of SOD2 protein] (PMID 12161520)
- benzyloxycarbonylleucyl-leucyl-leucine aldehyde inhibits the reaction [TNF protein results in increased expression of SOD2 mRNA] (PMID 12161520)
- Acetylcysteine results in decreased susceptibility to [benzyloxycarbonylleucyl-leucyl-leucine aldehyde co-treated with TNF protein] (PMID 12161520)

Effects on cell and tissue processes:
- benzyloxycarbonylleucyl-leucyl-leucine aldehyde affects inhibition of cysteine-type endopeptidase activity (PMID 23423712)
- benzyloxycarbonylleucyl-leucyl-leucine aldehyde affects negative regulation of proteasomal protein catabolic process (PMID 23423712)
- benzyloxycarbonylleucyl-leucyl-leucine aldehyde inhibits the reaction [TNF protein affects positive regulation of NF-kappaB transcription factor activity] (PMID 23423712)
